EIF3F: innate immunity interactions
Curated in InnateDB. Organism: Homo sapiens.

Complex of 11 interactors (physical association). coimmunoprecipitation, epithelial cell, cervical cancer cell line, PMID 18628297
EIF3F interacts with Stat3 (physical association). pull down, epithelial cell, embryonic kidney cell line, PMID 24013128
EIF3F physically interacts with TSC1 (physical interaction). two hybrid, PMID 17355907